Reaction: Dihydroneopterin phosphate = glycolaldehyde phosphate + 6-hydroxymethyl-7,8-dihydropterin
Mass and charge balanced.
Compounds:
- Dihydroneopterin phosphate (MNXM1364434; seedM:cpd03521), C9H12N5O7P, charge -2, SMILES NC1=NC(=O)C2=C(NCC(C(=O)[C@H](O)COP(=O)([O-])[O-])N2)N1
- glycolaldehyde phosphate (MNXM163401; chebi:133927), C2H3O5P, charge -2, SMILES O=CCOP(=O)([O-])[O-]
- 6-hydroxymethyl-7,8-dihydropterin (MNXM728662; chebi:44841), C7H9N5O2, charge 0, SMILES NC1=NC2=C(N=C(CO)CN2)C(=O)N1

The same reaction in each source database:
- ModelSEED: Dihydroneopterin phosphate = 6-hydroxymethyl dihydropterin + glycolaldehyde phosphate

Names: dihydroneopterin phosphate aldolase
EC numbers: 4.1.2.59 (dihydroneopterin phosphate aldolase)
Source identifiers: ModelSEED rxn41024
MetaNetX MNXR198359
